Data on one enzyme class from the literature (BRENDA)

Lau, W.; Sattely, E. Six enzymes from mayapple that complete the biosynthetic pathway to the etoposide aglycone (2015), Science, 349, 1224-1228.
Organisms: Sinopodophyllum hexandrum
Natural substrates and products: (-)-yatein + 2-oxoglutarate + O2 -> (-)-deoxypodophyllotoxin + succinate + CO2 + H2O
Activators (+): oxoglutarate (dependent on)
Function: metabolism (the oxoglutarate-dependent dioxygenase is involved in the biosynthesis of (-)-4'-demethylepipodophyllotoxin (the etoposide aglycone), a naturally occurring lignan that is the immediate precursor of etoposide and, unlike podophyllotoxin, a potent topoisomerase inhibitor. Biosynthetic pathway of (-)-podophyllotoxin, overview)
Expression: up-regulated (the enzyme is induced by wounding of the mayapple leaves)
Cloning: gene Phex30848 or 2-ODD, expression analysis by qRT-PCR analysis, transcriptome mining to identify biosynthetic genes in the podophyllotoxin pathway, Agrobacterium-mediated functional transient expression of the genes of the podophyllotoxin pathway in Nicotiana benthamiana
Application: synthesis (recombinant coexpression of the genes involved in the podophyllotoxin pathway permits to reconstitute the pathway to (-)-4'-demethylepipodophyllotoxin (the etoposide aglycone), a naturally occurring lignan that is the immediate precursor of etoposide and, unlike podophyllotoxin, a potent topoisomerase inhibitor, for production of the etoposide aglycone in tobacco and circumvent the need for cultivation of mayapple and semisynthetic epimerization and demethylation of podophyllotoxin)

Enzyme: EC 1.14.20.8: (-)-deoxypodophyllotoxin synthase.
Synonyms: 2-ODD, deoxypodophyllotoxin synthase, EC 1.14.11.50
MetaCyc pathways: (-)-4'-demethyl-epipodophyllotoxin biosynthesis; 6-methoxypodophyllotoxin biosynthesis
Lau 2015, Protein: 2-ODD (A0A0N9HQ36) (or Sinopodophyllum hexandrum, gene Phex30848 or 2-ODD)
Lau 2015, Names used: deoxypodophyllotoxin synthase (UniProt)